DUMP biosynthesis in Alteromonas mediterranea (strain DSM 17117 / CIP 110805 / LMG 28347 / Deep ecotype)

Class: Pyrimidine metabolism

Sub-pathway: dUMP from dCTP (dUTP route)
Step 1 of 2: dCTP deaminase, gene dcd (MADE_1010070), UniProt B4RZ25, EC 3.5.4.13
  dCTP + H2O + H(+) = dUTP + NH4(+) [RHEA:22680]
  Function: Catalyzes the deamination of dCTP to dUTP.
  Evidence for the pathway: by sequence model
